Causal activity model. Organism: Danio rerio.

1. activity of hmox1a [mutant phenotype: PMID 35108124]
   is causally upstream of or within regulation of macrophage migration [mutant phenotype: PMID 35108124]
Other statements:
- hmox1a
- molecular_function
- regulation of macrophage migration

Gene products: hmox1a

Model: Regulation of macrophage migration enabled by hmox1a Drer